ERVMER61-1 (Homo sapiens): relations recorded in Comparative Toxicogenomics Database
Pathway Commons computed the links between genes from records about chemicals. Many just mean that two genes share a chemical or a treatment in the cited papers.

ERVMER61-1 has its expression controlled by NOG [PMID 27188386].
ERVMER61-1 is affected by belinostat [PMID 26272509, 27188386]; benzo[a]pyrene [PMID 32234424]; dorsomorphin [PMID 27188386]; entinostat [PMID 26272509, 27188386]; mercury dibromide [PMID 26272509, 27188386]; methyl methanesulfonate [PMID 23649840]; methylmercury chloride [PMID 23179753, 26272509, 28001369]; panobinostat [PMID 26272509, 27188386]; phenylmercury acetate [PMID 26272509, 27188386]; trichostatin A [PMID 26272509, 27188386]; valproic acid [PMID 23179753, 24383497, 26272509, 27188386, 28001369, 29154799]; vorinostat [PMID 26272509, 27188386].